# pseurotin A synthetase, hybrid polyketide synthase / nonribosomal peptide synthetase
KEGG ortholog K15390
Symbol: PSOA
